A KEGG ortholog group

Functional classification
* KEGG Orthology (KO) > Brite Hierarchies > Protein families: genetic information processing > Chromosome and associated proteins
* Chromosome and associated proteins > Eukaryotic type > Centromeric chromatin formation proteins > Kinetochore proteins > Centromere proteins

This ortholog is centromere protein K.
KEGG ortholog K11503
Symbol: CENPK

Genes in model organisms
* Homo sapiens (human): CENPK
* Mus musculus (house mouse): Cenpk
* Rattus norvegicus (rat): Cenpk
* Danio rerio (zebrafish): cenpk

References
* Cheeseman IM et al. KNL1 and the CENP-H/I/K complex coordinately direct kinetochore assembly in vertebrates. Mol Biol Cell 19:587-94 (2008) doi:10.1091/mbc.E07-10-1051
